Organism: Bos taurus
Type: enzyme
General function: Involved in melatonin receptor activity

Associated metabolites
Melatonin

Protein: Melatonin receptor 1A (UniProt B5LED8, BMDBP02001)